KDM1B
Organism: Homo sapiens

Complexes listed under this subunit:
- GLYR1, KDM1B [PDB; PDB:4guu, PDB:4gut]
- KDM1B x2 [PDB; PDB:7xe1, PDB:7xe3, PDB:4gu1, PDB:7xe2, PDB:4fwj]